OR8U8 (olfactory receptor, family 8, subfamily U, member 8)
Signalling relations curated in SPIKE. Organism: Homo sapiens.

- Member of: Olfactory receptors-F8 (family)